MNXR143996: reaction in the MetaNetX namespace

Reaction: di-trans,octa-cis-undecaprenyl diphosphate + di-trans,octa-cis-undecaprenyl phosphate + a peptidoglycan-wall teichoic acid complex (B. subtilis W23) = di-trans,octa-cis-undecaprenyl diphospho-[N-acetyl-alpha-D-glucosaminyl-(1->4)]-N-acetyl-alpha-D-muramoyl-L-alanyl-D-glutamyl-meso-2,6-diaminopimeloyl-D-alanyl-D-alanine + polyisoprenyl-wall teichoic acid (B. subtilis W23) + H2O
Not balanced or not checked.
EC numbers: 2.7.8.M1

The same reaction in each source database:
- MetaCyc RXN-18030: polyisoprenyl-wall teichoic acid (B. subtilis W23) + Und-PP-[beta-D-GlcNAc-(1->4)]-MurNAc-L-Ala-gamma-D-Glu-meso-DAP-D-Ala-D-Ala + H2O => a peptidoglycan-wall teichoic acid complex (B. subtilis W23) + di-trans,octa-cis-undecaprenyl phosphate + di-trans,octa-cis-undecaprenyl diphosphate + 2 H+
- ModelSEED rxn48016: H2O + GlcNAc-(1->4)-MurNAc-pentapeptide-diphosphoundecaprenol + CPD-19310 = H+ + Bactoprenyl diphosphate + di-trans,poly-cis-Undecaprenyl phosphate + Rbo-P-Teichoic-Bacillus-peptidoglycan
